Pathway: AMP biosynthesis via salvage pathway
Organism: Burkholderia mallei (strain ATCC 23344)

Class: Purine metabolism

Sub-pathway: AMP from ADP
Step 1 of 1: Adenylate kinase, gene adk (BMA2277), UniProt Q62HI0, EC 2.7.4.3
  AMP + ATP = 2 ADP [RHEA:12973]
  Location: Cytoplasm
  Function: Catalyzes the reversible transfer of the terminal phosphate group between ATP and AMP. Plays an important role in cellular energy homeostasis and in adenine nucleotide metabolism.
  Evidence for the pathway: by sequence model
